# LevR - Bacillales

Organism: Bacillales
Source: RegPrecise 3
Regulator type: Transcription factor
Regulation mode: activator
Genomes: Bacillus subtilis subsp. subtilis str. 168 (5 genes); Bacillus licheniformis DSM 13 (5 genes)
Most common sites: AACCTGTATTAA-(13)-TTAATACAGGTT

Regulated gene orthologs, most conserved first:
- levD (PTS system, mannose-specific IIA component (EC 2.7.1.69) / PTS system, fructose-specific IIA component (EC 2.7.1.69)): 2 of 2 genomes (BSU27070, BLi02831)
- levE (PTS system, mannose-specific IIB component (EC 2.7.1.69) / PTS system, fructose-specific IIB component (EC 2.7.1.69)): 2 of 2 genomes (BSU27060, BLi02830)
- levF (PTS system, mannose-specific IIC component (EC 2.7.1.69) / PTS system, fructose-specific IIC component (EC 2.7.1.69)): 2 of 2 genomes (BSU27050, BLi02829)
- levG (PTS system, mannose-specific IID component (EC 2.7.1.69) / PTS system, fructose-specific IID component (EC 2.7.1.69)): 2 of 2 genomes (BSU27040, BLi02828)
- sacC (Levanase (EC 3.2.1.65)): 2 of 2 genomes (BSU27030, BLi02827)

Biological process: Levan utilization
Regulator family: [Other]
